Curated chemical-gene interactions, Comparative Toxicogenomics Database
Organism: Danio rerio

Interactions in context:
- [Toluene co-treated with Xylenes co-treated with ethylbenzene co-treated with the compound co-treated with Styrene co-treated with Formaldehyde] results in decreased methylation of ADRB2B gene (PMID 38070821)
- [Toluene co-treated with Xylenes co-treated with ethylbenzene co-treated with the compound co-treated with Styrene co-treated with Formaldehyde] results in decreased methylation of CACNG2A gene (PMID 38070821)
- [Toluene co-treated with Xylenes co-treated with ethylbenzene co-treated with the compound co-treated with Styrene co-treated with Formaldehyde] results in increased expression of CACNG2A mRNA (PMID 38070821)
- [Toluene co-treated with Xylenes co-treated with ethylbenzene co-treated with the compound co-treated with Styrene co-treated with Formaldehyde] results in increased methylation of CACNG6B gene (PMID 38070821)
- [Toluene co-treated with Xylenes co-treated with ethylbenzene co-treated with the compound co-treated with Styrene co-treated with Formaldehyde] results in decreased methylation of CAMK2G1 gene (PMID 38070821)
- [Toluene co-treated with Xylenes co-treated with ethylbenzene co-treated with the compound co-treated with Styrene co-treated with Formaldehyde] results in increased expression of CAMK2G1 mRNA (PMID 38070821)
- [Toluene co-treated with Xylenes co-treated with ethylbenzene co-treated with the compound co-treated with Styrene co-treated with Formaldehyde] results in decreased expression of CCL27A mRNA (PMID 38070821)
- [Toluene co-treated with Xylenes co-treated with ethylbenzene co-treated with the compound co-treated with Styrene co-treated with Formaldehyde] results in decreased expression of CYP2K18 mRNA (PMID 38070821)
- [Toluene co-treated with Xylenes co-treated with ethylbenzene co-treated with the compound co-treated with Styrene co-treated with Formaldehyde] results in increased expression of DAAM1A mRNA (PMID 38070821)
- [Toluene co-treated with Xylenes co-treated with ethylbenzene co-treated with the compound co-treated with Styrene co-treated with Formaldehyde] results in increased methylation of DAAM1A gene (PMID 38070821)
- [Toluene co-treated with Xylenes co-treated with ethylbenzene co-treated with the compound co-treated with Styrene co-treated with Formaldehyde] results in decreased expression of DSC2L mRNA (PMID 38070821)
- [Toluene co-treated with Xylenes co-treated with ethylbenzene co-treated with the compound co-treated with Styrene co-treated with Formaldehyde] results in increased methylation of DSC2L gene (PMID 38070821)
- [Toluene co-treated with Xylenes co-treated with ethylbenzene co-treated with the compound co-treated with Styrene co-treated with Formaldehyde] results in increased expression of EP300B mRNA (PMID 38070821)
- [Toluene co-treated with Xylenes co-treated with ethylbenzene co-treated with the compound co-treated with Styrene co-treated with Formaldehyde] results in increased methylation of EP300B gene (PMID 38070821)
- [Toluene co-treated with Xylenes co-treated with ethylbenzene co-treated with the compound co-treated with Styrene co-treated with Formaldehyde] results in decreased expression of FGF19 mRNA (PMID 38070821)
- [Toluene co-treated with Xylenes co-treated with ethylbenzene co-treated with the compound co-treated with Styrene co-treated with Formaldehyde] results in decreased methylation of FGFR1A gene (PMID 38070821)
- [Toluene co-treated with Xylenes co-treated with ethylbenzene co-treated with the compound co-treated with Styrene co-treated with Formaldehyde] results in decreased expression of GHRH mRNA (PMID 38070821)
- [Toluene co-treated with Xylenes co-treated with ethylbenzene co-treated with the compound co-treated with Styrene co-treated with Formaldehyde] results in decreased methylation of GRK3 gene (PMID 38070821)
- [Toluene co-treated with Xylenes co-treated with ethylbenzene co-treated with the compound co-treated with Styrene co-treated with Formaldehyde] results in increased expression of GRK3 mRNA (PMID 38070821)
- [Toluene co-treated with Xylenes co-treated with ethylbenzene co-treated with the compound co-treated with Styrene co-treated with Formaldehyde] results in decreased expression of HBBE3 mRNA (PMID 38070821)
- [Toluene co-treated with Xylenes co-treated with ethylbenzene co-treated with the compound co-treated with Styrene co-treated with Formaldehyde] results in decreased methylation of HCN4L gene (PMID 38070821)
- [Toluene co-treated with Xylenes co-treated with ethylbenzene co-treated with the compound co-treated with Styrene co-treated with Formaldehyde] results in increased expression of HCN4L mRNA (PMID 38070821)
- [Toluene co-treated with Xylenes co-treated with ethylbenzene co-treated with the compound co-treated with Styrene co-treated with Formaldehyde] results in increased expression of HE1.1 mRNA (PMID 38070821)
- Azacitidine inhibits the reaction [[Toluene co-treated with Xylenes co-treated with ethylbenzene co-treated with the compound co-treated with Styrene co-treated with Formaldehyde] results in decreased expression of HGFA mRNA] (PMID 38070821)
- [Toluene co-treated with Xylenes co-treated with ethylbenzene co-treated with the compound co-treated with Styrene co-treated with Formaldehyde] results in decreased expression of HGFA mRNA (PMID 38070821)
- [Toluene co-treated with Xylenes co-treated with ethylbenzene co-treated with the compound co-treated with Styrene co-treated with Formaldehyde] results in decreased methylation of HGFA gene (PMID 38070821)
- [Toluene co-treated with Xylenes co-treated with ethylbenzene co-treated with the compound co-treated with Styrene co-treated with Formaldehyde] results in increased expression of LEPB mRNA (PMID 38070821)
- [Toluene co-treated with Xylenes co-treated with ethylbenzene co-treated with the compound co-treated with Styrene co-treated with Formaldehyde] results in decreased methylation of LRP6 gene (PMID 38070821)
- [Toluene co-treated with Xylenes co-treated with ethylbenzene co-treated with the compound co-treated with Styrene co-treated with Formaldehyde] results in increased expression of MAP4K3A mRNA (PMID 38070821)
- [Toluene co-treated with Xylenes co-treated with ethylbenzene co-treated with the compound co-treated with Styrene co-treated with Formaldehyde] results in increased methylation of MAP4K3A gene (PMID 38070821)
- [Toluene co-treated with Xylenes co-treated with ethylbenzene co-treated with the compound co-treated with Styrene co-treated with Formaldehyde] results in decreased phosphorylation of MAPK1 protein (PMID 38070821)
- [Toluene co-treated with Xylenes co-treated with ethylbenzene co-treated with the compound co-treated with Styrene co-treated with Formaldehyde] results in decreased phosphorylation of MAPK3 protein (PMID 38070821)
- [Toluene co-treated with Xylenes co-treated with ethylbenzene co-treated with the compound co-treated with Styrene co-treated with Formaldehyde] results in decreased phosphorylation of MAPK8 protein (PMID 38070821)
- [Toluene co-treated with Xylenes co-treated with ethylbenzene co-treated with the compound co-treated with Styrene co-treated with Formaldehyde] results in increased expression of MEF2CB mRNA (PMID 38070821)
- [Toluene co-treated with Xylenes co-treated with ethylbenzene co-treated with the compound co-treated with Styrene co-treated with Formaldehyde] results in increased methylation of MEF2CB gene (PMID 38070821)
- [Toluene co-treated with Xylenes co-treated with ethylbenzene co-treated with the compound co-treated with Styrene co-treated with Formaldehyde] results in increased expression of NTRK1 mRNA (PMID 38070821)
- [Toluene co-treated with Xylenes co-treated with ethylbenzene co-treated with the compound co-treated with Styrene co-treated with Formaldehyde] results in increased methylation of NTRK1 gene (PMID 38070821)
- [Toluene co-treated with Xylenes co-treated with ethylbenzene co-treated with the compound co-treated with Styrene co-treated with Formaldehyde] results in increased expression of PROX1A mRNA (PMID 38070821)
- [Toluene co-treated with Xylenes co-treated with ethylbenzene co-treated with the compound co-treated with Styrene co-treated with Formaldehyde] results in increased methylation of PROX1A gene (PMID 38070821)
- [Toluene co-treated with Xylenes co-treated with ethylbenzene co-treated with the compound co-treated with Styrene co-treated with Formaldehyde] results in decreased methylation of RAPGEF3 gene (PMID 38070821)
- [Toluene co-treated with Xylenes co-treated with ethylbenzene co-treated with the compound co-treated with Styrene co-treated with Formaldehyde] results in increased expression of RAPGEF3 mRNA (PMID 38070821)
- [Toluene co-treated with Xylenes co-treated with ethylbenzene co-treated with the compound co-treated with Styrene co-treated with Formaldehyde] results in increased methylation of RBPJB gene (PMID 38070821)
- [Toluene co-treated with Xylenes co-treated with ethylbenzene co-treated with the compound co-treated with Styrene co-treated with Formaldehyde] results in decreased expression of SCPP9 mRNA (PMID 38070821)
- [Toluene co-treated with Xylenes co-treated with ethylbenzene co-treated with the compound co-treated with Styrene co-treated with Formaldehyde] results in increased expression of TAOK3A mRNA (PMID 38070821)
- [Toluene co-treated with Xylenes co-treated with ethylbenzene co-treated with the compound co-treated with Styrene co-treated with Formaldehyde] results in increased methylation of TAOK3A gene (PMID 38070821)
- [Toluene co-treated with Xylenes co-treated with ethylbenzene co-treated with the compound co-treated with Styrene co-treated with Formaldehyde] results in decreased expression of UGT5A4 mRNA (PMID 38070821)
- [Toluene co-treated with Xylenes co-treated with ethylbenzene co-treated with the compound co-treated with Styrene co-treated with Formaldehyde] results in increased expression of VTG1 mRNA (PMID 38070821)
- [Toluene co-treated with Xylenes co-treated with ethylbenzene co-treated with the compound co-treated with Styrene co-treated with Formaldehyde] results in increased expression of VTG5 mRNA (PMID 38070821)

Effects on cell and tissue processes:
- [Toluene co-treated with Xylenes co-treated with ethylbenzene co-treated with the compound co-treated with Styrene co-treated with Formaldehyde] results in increased positive regulation of DNA methylation, in Embryo, Nonmammalian (PMID 38070821)

Compound: Benzene (MeSH D001554)
